Type: synthetic organic

Targets:
1. 5-HT2A receptor [HTR2A] (agonist, full agonist; pKi 6.0; human; PMID 15322733)
2. 5-HT2B receptor [HTR2B] (agonist, full agonist; pKi 6.2-6.8; human; PMID 15322733, 12970106)
3. 5-HT2B receptor [Htr2b] (agonist, full agonist; pKi 6.4; rat; PMID 8450835)
4. 5-HT2C receptor [HTR2C] (agonist, full agonist; pKi 5.6-7.0; human; PMID 15322733, 12970106, 10611640)

Ligand: MK-212